Organism: Homo sapiens
Category: Metabolite Pathway / Drug Action

Proteins
Nuclear factor NF-kappa-B p105 subunit (NFKB1, P19838); Inositol 1,4,5-trisphosphate receptor type 1 (ITPR1, Q14643); Protein kinase C alpha type (PRKCA, P17252); Voltage-dependent P/Q-type calcium channel subunit alpha-1A (CACNA1A, O00555); Voltage-dependent L-type calcium channel subunit beta-1 (CACNB1, Q02641); Voltage-dependent calcium channel subunit alpha-2/delta-2 (CACNA2D2, Q9NY47); Histamine H1 receptor (HRH1, P35367); Phospholipase

Genes in the diagram
PRKCB, GNAQ, PLCB1

Compounds and other labels in the diagram
Antigen; Calcium; diacylglycerol; Histamine; Inhibition; Inositol 1,4,5-trisphosphate; Oxatomide; Phosphatidylinositol 4,5-bisphosphate; Protein

Description
Oxatomide is an H1-antihistamine. H1-antihistamines interfere with the agonist action of histamine at the H1 receptor and are administered to attenuate inflammatory process in order to treat conditions such as allergic rhinitis, allergic conjunctivitis, and urticaria. H1-antihistamines act on H1 receptors in T-cells to inhibit the immune response, in blood vessels to constrict dilated blood vessels, and in smooth muscles of lungs and intestines to relax those muscles H1-antihistamines interfere with the agonist action of histamine at the H1 receptor and are administered to attenuate inflammatory process in order to treat conditions such as allergic rhinitis, allergic conjunctivitis, and urticaria. Reducing the activity of the NF-κB immune response transcription factor through the phospholipase C and the phosphatidylinositol (PIP2) signalling pathways also decreases antigen presentation and the expression of pro-inflammatory cytokines, cell adhesion molecules, and chemotactic factors. Furthermore, lowering calcium ion concentration leads to increased mast cell stability which reduces further histamine release. First-generation antihistamines readily cross the blood-brain barrier and cause sedation and other adverse central nervous system (CNS) effects (e.g. nervousness and insomnia). Second-generation antihistamines are more selective for H1-receptors of the peripheral nervous system (PNS) and do not cross the blood-brain barrier. Consequently, these newer drugs elicit fewer adverse drug reactions.

References
PMID 22035879, PMID 7913608, PMID 2174351, PMID 29126136, PMID 11118617, PMID 10760467, PMID 9628581, PMID 7945203, PMID 7852357, PMID 7500840, PMID 11176968, PMID 10049321, PMID 8898206, PMID 1385409, PMID 1309651, PMID 7916667, PMID 9880589, PMID 10766861

Pathway: Oxatomide H1-Antihistamine Immune Response Action Pathway (SMP0175101)